an N-acylsphinganine(in) = an N-acylsphinganine(out)
Rhea reaction RHEA:86011

Left side:
- an N-acylsphinganine [N-acylsphinganine] (inside): CHEBI:31488; formula C19H38NO3R, charge 0; SMILES [1*]C(=O)N[C@@H](CO)[C@H](O)CCCCCCCCCCCCCCC
Right side:
- an N-acylsphinganine [N-acylsphinganine] (outside): CHEBI:31488; formula C19H38NO3R, charge 0; SMILES [1*]C(=O)N[C@@H](CO)[C@H](O)CCCCCCCCCCCCCCC
Reaction SMILES (left to right): [1*]C(=O)N[C@@H](CO)[C@H](O)CCCCCCCCCCCCCCC>>[1*]C(=O)N[C@@H](CO)[C@H](O)CCCCCCCCCCCCCCC
Status: approved, transport across a membrane, chemically balanced.
General form of 1 reaction(s):
- N-hexadecanoylsphinganine(in) = N-hexadecanoylsphinganine(out) (RHEA:86007)

Enzymes curated in Swiss-Prot (8 proteins, 8 organisms):
- Homo sapiens (Human): CERT1, Ceramide transfer protein (Q9Y5P4; experimental; PMID:15596449)
- Bos taurus (Bovine): CERT1, Ceramide transfer protein (Q9GKI7; by similarity)
- Cricetulus griseus (Chinese hamster) (Cricetulus barabensis griseus): CERT1, Ceramide transfer protein (Q6VVX2; by similarity)
- Danio rerio (Zebrafish) (Brachydanio rerio): cert1, Ceramide transfer protein (Q5M7Y0; by similarity)
- Mus musculus (Mouse): Cert1, Ceramide transfer protein (Q9EQG9; by similarity)
- Pongo abelii (Sumatran orangutan) (Pongo pygmaeus abelii): CERT1, Ceramide transfer protein (Q5R6M6; by similarity)
- Xenopus laevis (African clawed frog): cert1, Ceramide transfer protein (Q6NRZ4; by similarity)
- Xenopus tropicalis (Western clawed frog) (Silurana tropicalis): cert1, Ceramide transfer protein (Q6P3Q6; by similarity)

Literature: PMID:15596449
